GJE1
Organism: Homo sapiens
Protein name: Gap junction epsilon-1 protein

Ligands in cell-cell communication lists:
- Calcium: listed by MEBOCOST; metabolite channel
- GJE1 (Gap junction epsilon-1 protein): listed by NeuronChatDB; Gap junction protein
- Octanol: listed by MetaLinksDB; metabolite inhibition